Pathway figure: Recent Advances in Synthetic Strategies and Biological Properties of Indazole Scaffolds: A Review
Paper: Recent Advances in Synthetic Strategies and Biological Properties of Indazole Scaffolds: A Review. S. N. Murthy Boddapati, et al. Top Curr Chem (Cham). 2025 Jul 1;383(3). PMC12213994, S88

Caption: Reaction pathway for the synthesis of indazole derivatives 1a–d and 2a–d
